RHEA:64472: 2-hydroxy-4-(methylsulfanyl)butanoate S-methyltransferase

Enzyme classification: EC 2.1.1.373, 2-hydroxy-4-(methylsulfanyl)butanoate S-methyltransferase
Equation: (2R)-2-hydroxy-4-(methylsulfanyl)butanoate + S-adenosyl-L-methionine = (2R)-4-(dimethylsulfaniumyl)-2-hydroxybutanoate + S-adenosyl-L-homocysteine
Left side:
- (2R)-2-hydroxy-4-(methylsulfanyl)butanoate: CHEBI:155852; formula C5H9O3S, charge -1; SMILES CSCC[C@@H](O)C(=O)[O-]
- S-adenosyl-L-methionine [S-adenosyl-L-methionine zwitterion]: CHEBI:59789; formula C15H23N6O5S, charge 1; SMILES C[S+](CC[C@H]([NH3+])C(=O)[O-])C[C@H]1O[C@@H](n2cnc3c(N)ncnc32)[C@H](O)[C@@H]1O
Right side:
- (2R)-4-(dimethylsulfaniumyl)-2-hydroxybutanoate: CHEBI:155853; formula C6H12O3S, charge 0; SMILES C[S+](C)CC[C@@H](O)C(=O)[O-]
- S-adenosyl-L-homocysteine [S-adenosyl-L-homocysteine zwitterion]: CHEBI:57856; formula C14H20N6O5S, charge 0; SMILES Nc1ncnc2c1ncn2[C@@H]1O[C@H](CSCC[C@H]([NH3+])C(=O)[O-])[C@@H](O)[C@H]1O
Reaction SMILES (left to right): CSCC[C@@H](O)C(=O)[O-].C[S+](CC[C@H]([NH3+])C(=O)[O-])C[C@H]1O[C@@H](N2C=NC3=C2N=CN=C3N)[C@H](O)[C@@H]1O>>C[S+](C)CC[C@@H](O)C(=O)[O-].NC1=NC=NC2=C1N=CN2[C@@H]1O[C@H](CSCC[C@H]([NH3+])C(=O)[O-])[C@@H](O)[C@H]1O
Status: approved, chemically balanced.
Cross-references: MetaCyc RXN-9754
Comment: Published in: Summers, P.S., Nolte, K.D., Cooper, A.J.L., Borgeas, H., Leustek, T., Rhodes, D., and Hanson, A.D. (1998) Identification and stereospecificity of the first three enzymes of 3-dimethylsulfoniopropionate biosynthesis in a chlorophyte alga. Plant Physiol. 116, 369–378. DOI:10.1104/pp.116.1.369

Literature: PMID:29483657, PMID:28191900, PMID:29574051
